Alendronate Action Pathway
Source: PathBank, through Pathway Commons. Organism: Homo sapiens.
Genes (23): ACAT1, ACAT2, CYP51A1, DHCR24, EBP, FDFT1, FDPS, GGPS1, HMGCR, HMGCS2, HSD17B7, IDI1, LIPA, LSS, MSMO1, MVD, MVK, NSDHL, PMVK, SC5D, SOAT1, SQLE, TM7SF2
Small molecules (35): (3S)-3-hydroxy-3-methylglutaryl-CoA; (R)-5-diphosphomevalonic acid; (R)-5-phosphomevalonic acid; (S)-2,3-epoxysqualene; 14-demethyllanosterol; 2-trans,6-trans-farnesyl diphosphate; 24,25-dihydrolanosterol; 3-Keto-4-methylzymosterol; 4,4-Dimethyl-5a-cholesta-8-en-3b-ol; 4,4-dimethyl-5alpha-cholesta-8,14,24-trien-3beta-ol; 4a-Carboxy-4b-methyl-5a-cholesta-8,24-dien-3b-ol; 4alpha-methylzymosterol; 5alpha-cholest-7-en-3beta-ol; 5alpha-cholest-8-en-3beta-ol; 5alpha-cholesta-7,24-dien-3beta-ol; 7-dehydrodesmosterol; 8-Dehydrocholesterol; Coenzyme A; acetoacetyl-CoA; acetyl-CoA; calciol; cholesta-5,7-dien-3beta-ol; cholesterol; cholesteryl ester; desmosterol; formic acid; geranyl diphosphate; hexadecanoic acid; isopentenyl diphosphate; lanosterol; mevalonic acid; prenyl diphosphate; squalene; water; zymosterol
The pairs below are inferred automatically from reactions and complexes. Any citations are for those, not for the pair itself.

Network:
- ACAT1 catalyses a step that precedes the step catalysed by ACAT2 [PMID 5725512, 15733928, 17371050]; HMGCS2 [PMID 676035, 3709573, 5725512, 7893153, 11479731, 17371050].
- ACAT2 catalyses a step that precedes the step catalysed by ACAT1 [PMID 5725512, 15733928, 17371050]; HMGCS2 [PMID 1358203, 7893153, 15733928].
- CYP51A1 catalyses a step that precedes the step catalysed by TM7SF2 [PMID 2007571, 3771545, 8619637, 11969204, 12618959, 16784888 and 1 more].
- DHCR24 catalyses a step that precedes the step catalysed by CYP51A1, MSMO1; EBP [PMID 10391218, 10391219, 11519011, 14404284, 17984220, 19520779 and 2 more]; SC5D [PMID 3037232, 10344195, 10786622, 11519011, 12189593, 17984220 and 2 more].
- EBP catalyses a step that precedes the step catalysed by DHCR24 [PMID 3037232, 9894009, 10391219, 11519011, 12133002, 17984220 and 2 more]; SC5D [PMID 2422166, 3997841, 9291139, 9894009, 10344195, 10391218 and 8 more].
- FDFT1 catalyses a step that precedes the step catalysed by SQLE [PMID 7864626, 10666321, 10896663].
- FDPS catalyses a step that precedes the step catalysed by GGPS1 [PMID 7295734, 9741684, 10026212, 16684881, 16698791, 33246356].
- GGPS1 catalyses a step that precedes the step catalysed by FDPS [PMID 7295734, 9741684, 10026212, 16684881, 16698791, 33246356].
- HMGCS2 catalyses a step that precedes the step catalysed by ACAT1 [PMID 676035, 3709573, 5725512, 7893153, 11479731, 17371050]; ACAT2 [PMID 1358203, 7893153, 15733928].
- LSS catalyses a step that precedes the step catalysed by CYP51A1 [PMID 2007571, 3771545, 5918048, 8593458, 8619637, 11969204 and 2 more]; DHCR24 [PMID 1577721, 3356951, 3746668, 5918048, 8593458, 14404284 and 3 more].
- MSMO1 catalyses a step that precedes the step catalysed by NSDHL [PMID 240818, 4401584, 7228857, 8663358, 10710235, 12829805 and 1 more].
- MVD catalyses a step that precedes the step catalysed by FDPS [PMID 7295734, 8188698, 8626466, 9741684, 10026212, 16684881 and 2 more]; GGPS1 [PMID 6833883, 8626466, 9741684, 10026212, 16684881, 16698791 and 6 more].
- NSDHL catalyses a step that precedes the step catalysed by HSD17B7 [PMID 4401584, 10710235, 11969204, 12829805, 14506130].
- SC5D catalyses a step that precedes the step catalysed by DHCR24, EBP.
- SQLE catalyses a step that precedes the step catalysed by LSS [PMID 5918048, 8593458, 10666321, 14766201].
- TM7SF2 catalyses a step that precedes the step catalysed by DHCR24; MSMO1 [PMID 16784888].
- 4a-Carboxy-4b-methyl-5a-cholesta-8,24-dien-3b-ol is consumed under control of NSDHL.
- Coenzyme A is consumed under control of ACAT1, ACAT2.
- Each of acetoacetyl-CoA, acetyl-CoA is consumed under control of ACAT1, ACAT2, HMGCS2.
- water is consumed under control of HMGCS2.
- squalene is consumed under control of SQLE [PMID 10666321].
- (S)-2,3-epoxysqualene is consumed under control of LSS [PMID 5918048, 8593458, 14766201, 17925399, 17925400, 18830876 and 1 more].
- (3S)-3-hydroxy-3-methylglutaryl-CoA is consumed under control of HMGCR [PMID 2991281, 6833883, 17015489, 18216769].
- hexadecanoic acid is consumed under control of LIPA, SOAT1.
- (R)-5-diphosphomevalonic acid is consumed under control of MVD [PMID 6833883, 8188698, 8626466, 17015489, 18216769].
- prenyl diphosphate is consumed under control of FDPS, GGPS1 [PMID 9741684, 10026212, 16684881, 33246356]; IDI1.
- cholesterol is consumed under control of DHCR24, LIPA; SOAT1 [PMID 8049197, 8407899, 9020103, 9756920, 9857049, 10438503 and 4 more].
- 5alpha-cholesta-7,24-dien-3beta-ol is consumed under control of DHCR24 [PMID 3037232, 11519011, 17984220, 19520779, 19520780].
- lanosterol is consumed under control of CYP51A1 [PMID 2007571, 3771545, 8619637, 11969204, 18694951, 20149798]; DHCR24 [PMID 1577721, 3356951, 3746668, 14404284, 23050906, 24095826].
- isopentenyl diphosphate is consumed under control of FDPS, GGPS1, IDI1.
- 5alpha-cholest-7-en-3beta-ol is consumed under control of DHCR24; EBP [PMID 11111101]; SC5D [PMID 10344195, 10786622, 12189593, 12812989, 14404284, 26114596].
- geranyl diphosphate is consumed under control of FDPS, GGPS1 [PMID 9741684, 10026212, 16684881].
- 2-trans,6-trans-farnesyl diphosphate is consumed under control of FDFT1.
- (R)-5-phosphomevalonic acid is consumed under control of PMVK.
- desmosterol is consumed under control of DHCR24 [PMID 6833883, 11519011, 17015489, 17984220, 18216769, 19520779 and 2 more].
- cholesta-5,7-dien-3beta-ol is consumed under control of DHCR24, EBP, SC5D.
- 4,4-dimethyl-5alpha-cholesta-8,14,24-trien-3beta-ol is consumed under control of TM7SF2 [PMID 12618959, 16784888].
- zymosterol is consumed under control of DHCR24 [PMID 11519011, 14404284, 17984220, 19520779, 19520780, 26114596]; EBP [PMID 2422166, 9894009, 10391218, 10391219, 12133002].
- 14-demethyllanosterol is consumed under control of DHCR24, MSMO1.
- mevalonic acid is consumed under control of MVK [PMID 9392419].
- Each of 7-dehydrodesmosterol, 24,25-dihydrolanosterol is consumed under control of DHCR24.
- 3-Keto-4-methylzymosterol is consumed under control of HSD17B7.
- 4a-Carboxy-4b-methyl-5a-cholesta-8,24-dien-3b-ol is used to produce 3-Keto-4-methylzymosterol.
- Coenzyme A is used to produce acetyl-CoA.
- acetoacetyl-CoA is used to produce (3S)-3-hydroxy-3-methylglutaryl-CoA, Coenzyme A, acetyl-CoA.
- acetyl-CoA is used to produce (3S)-3-hydroxy-3-methylglutaryl-CoA, Coenzyme A, acetoacetyl-CoA.
- water is used to produce (3S)-3-hydroxy-3-methylglutaryl-CoA, Coenzyme A.
- squalene is used to produce (S)-2,3-epoxysqualene [PMID 1964954, 10666321].
- (S)-2,3-epoxysqualene is used to produce lanosterol [PMID 5918048, 8593458, 14766201, 17925399, 17925400, 18830876 and 1 more].
- (3S)-3-hydroxy-3-methylglutaryl-CoA is used to produce Coenzyme A, mevalonic acid.
- hexadecanoic acid is used to produce cholesteryl ester, water.
- (R)-5-diphosphomevalonic acid is used to produce isopentenyl diphosphate.
- prenyl diphosphate is used to produce isopentenyl diphosphate; geranyl diphosphate [PMID 9741684, 10026212, 16684881, 33246356].
- cholesterol is used to produce water; cholesteryl ester [PMID 4335615, 4340992, 8049197, 8407899, 9756920, 9829992 and 7 more]; desmosterol [PMID 11111101].
- 5alpha-cholesta-7,24-dien-3beta-ol is used to produce 5alpha-cholest-7-en-3beta-ol [PMID 7946524, 17984220, 19520779, 19520780]; 7-dehydrodesmosterol [PMID 3997841, 10344195, 12189593, 12812989].
- lanosterol is used to produce 4,4-dimethyl-5alpha-cholesta-8,14,24-trien-3beta-ol [PMID 2007571, 3771545, 7946524, 8619637, 10405341, 11111101 and 2 more]; 24,25-dihydrolanosterol [PMID 14404284, 23050906, 24095826]; formic acid.
- isopentenyl diphosphate is used to produce 2-trans,6-trans-farnesyl diphosphate, geranyl diphosphate, prenyl diphosphate.
- 5alpha-cholest-7-en-3beta-ol is used to produce 5alpha-cholesta-7,24-dien-3beta-ol [PMID 7946524]; 5alpha-cholest-8-en-3beta-ol [PMID 4475632, 5810070, 11111101, 12133002]; cholesta-5,7-dien-3beta-ol [PMID 10344195, 12189593, 12812989, 14404284, 26114596].
- geranyl diphosphate is used to produce 2-trans,6-trans-farnesyl diphosphate.
- 2-trans,6-trans-farnesyl diphosphate is used to produce squalene.
- (R)-5-phosphomevalonic acid is used to produce (R)-5-diphosphomevalonic acid.
- desmosterol is used to produce cholesterol [PMID 6833883, 11111101, 11519011, 17015489, 17984220, 18216769 and 2 more].
- cholesta-5,7-dien-3beta-ol is used to produce 5alpha-cholest-7-en-3beta-ol, 7-dehydrodesmosterol, 8-Dehydrocholesterol, calciol; cholesterol [PMID 9465114, 14404284, 15670717, 26114596].
- 4,4-dimethyl-5alpha-cholesta-8,14,24-trien-3beta-ol is used to produce 14-demethyllanosterol [PMID 7946524, 9878250, 11969204, 12618959, 16784888].
- zymosterol is used to produce 5alpha-cholesta-7,24-dien-3beta-ol [PMID 2422166, 10391218, 10391219]; 5alpha-cholest-8-en-3beta-ol [PMID 9291139, 9638657, 11519011, 12162789, 14404284, 17984220 and 3 more].
- 14-demethyllanosterol is used to produce 4a-Carboxy-4b-methyl-5a-cholesta-8,24-dien-3b-ol [PMID 6299366, 7430141, 14653780]; 4,4-Dimethyl-5a-cholesta-8-en-3b-ol.
- 4alpha-methylzymosterol is used to produce zymosterol [PMID 11108725].
- mevalonic acid is used to produce (R)-5-phosphomevalonic acid.
- 7-dehydrodesmosterol is used to produce desmosterol [PMID 9465114, 10329655, 11111101]; cholesta-5,7-dien-3beta-ol.
- 24,25-dihydrolanosterol is used to produce lanosterol.
- 3-Keto-4-methylzymosterol is used to produce 4alpha-methylzymosterol.
- Each of ACAT1, ACAT2 controls production of Coenzyme A, acetoacetyl-CoA, acetyl-CoA.
- CYP51A1 controls production of 4,4-dimethyl-5alpha-cholesta-8,14,24-trien-3beta-ol [PMID 2007571, 3771545, 8619637, 11969204, 20149798]; formic acid.
- DHCR24 controls production of 4,4-Dimethyl-5a-cholesta-8-en-3b-ol, 5alpha-cholesta-7,24-dien-3beta-ol, 7-dehydrodesmosterol, cholesta-5,7-dien-3beta-ol, desmosterol, lanosterol; cholesterol [PMID 6833883, 11519011, 17015489, 17984220, 18216769, 19520779 and 2 more]; 5alpha-cholest-8-en-3beta-ol [PMID 11519011, 14404284, 17984220, 19520779, 19520780, 26114596]; 5alpha-cholest-7-en-3beta-ol [PMID 3037232, 11519011, 17984220, 19520779, 19520780]; 24,25-dihydrolanosterol [PMID 1577721, 3356951, 3746668, 14404284, 23050906, 24095826].
- EBP controls production of cholesterol; 5alpha-cholesta-7,24-dien-3beta-ol [PMID 2422166, 9894009, 10391218, 10391219, 12133002]; 5alpha-cholest-8-en-3beta-ol [PMID 11111101].
- FDFT1 controls production of squalene [PMID 1318747, 7864626, 10896663].
- Each of FDPS, GGPS1 controls production of geranyl diphosphate [PMID 9741684, 10026212, 16684881, 33246356]; 2-trans,6-trans-farnesyl diphosphate.
- HMGCR controls production of Coenzyme A, mevalonic acid.
- HMGCS2 controls production of Coenzyme A; (3S)-3-hydroxy-3-methylglutaryl-CoA [PMID 1358203, 7893153, 11479731].
- HSD17B7 controls production of 4alpha-methylzymosterol [PMID 12829805].
- IDI1 controls production of prenyl diphosphate [PMID 8806705]; isopentenyl diphosphate.
- LIPA controls production of cholesteryl ester, water.
- LSS controls production of lanosterol [PMID 5918048, 8593458, 14766201, 17925399, 17925400, 18830876 and 1 more].
- MSMO1 controls production of 4a-Carboxy-4b-methyl-5a-cholesta-8,24-dien-3b-ol.
- MVD controls production of isopentenyl diphosphate.
- MVK controls production of (R)-5-phosphomevalonic acid.
- NSDHL controls production of 3-Keto-4-methylzymosterol.
- PMVK controls production of (R)-5-diphosphomevalonic acid [PMID 6833883, 11111079, 14729858, 16519518, 17015489, 18216769].
- SC5D controls production of 5alpha-cholest-7-en-3beta-ol; cholesta-5,7-dien-3beta-ol [PMID 10344195, 10786622, 12189593, 12812989, 14404284, 26114596].
- SOAT1 controls production of water; cholesteryl ester [PMID 8049197, 8407899, 9756920, 10438503, 11584272, 15850387 and 2 more].
- SQLE controls production of (S)-2,3-epoxysqualene [PMID 10666321].
- TM7SF2 controls production of 14-demethyllanosterol [PMID 12618959, 16784888].
- Coenzyme A reacts with acetoacetyl-CoA.
- acetoacetyl-CoA reacts with acetyl-CoA, water.
- acetyl-CoA reacts with water.
- hexadecanoic acid reacts with cholesterol.
- prenyl diphosphate reacts with isopentenyl diphosphate.
- isopentenyl diphosphate reacts with geranyl diphosphate.